Pathway figure: Nitric oxide biosynthetic pathway
Paper: L-Arginine Supplementation in Type II Diabetic Rats Preserves Renal Function and Improves Insulin Sensitivity by Altering the Nitric Oxide Pathway. Taylor Claybaugh, et al. Int J Endocrinol. 2014;2014:171546. PMC3913451, F1
